Pathway: coenzyme A biosynthesis
Organism: Psychrobacter arcticus (strain DSM 17307 / VKM B-2377 / 273-4)

Class: Cofactor biosynthesis

Sub-pathway: CoA from (R)-pantothenate
Step 1 of 5: Type III pantothenate kinase, gene coaX (Psyc_0314), UniProt Q4FUX4, EC 2.7.1.33
  (R)-pantothenate + ATP = (R)-4'-phosphopantothenate + ADP + H(+) [RHEA:16373]
  Cofactors: NH4(+), K(+)
  Location: Cytoplasm
  Function: Catalyzes the phosphorylation of pantothenate (Pan), the first step in CoA biosynthesis.
  Evidence for the pathway: by sequence model
Step 5 of 5: Dephospho-CoA kinase, gene coaE (Psyc_0061), UniProt Q4FVM3, EC 2.7.1.24
  3'-dephospho-CoA + ATP = ADP + CoA + H(+) [RHEA:18245]
  Location: Cytoplasm
  Function: Catalyzes the phosphorylation of the 3'-hydroxyl group of dephosphocoenzyme A to form coenzyme A.
  Evidence for the pathway: by sequence model
